Organism: Homo sapiens

Regulation collected from pathway and interaction resources:
SNAI1 (Zinc finger protein SNAI1) represses transcription of [this gene product] [TransmiR; PMID 23019226, 24859886, 24959930]
ZEB1 (Zinc finger E-box-binding homeobox 1) represses transcription of [this gene product] [TransmiR; PMID 22908280]
ZEB2 (Zinc finger E-box-binding homeobox 2) represses transcription of [this gene product] [TransmiR; PMID 22908280]

Target: hsa-miR-128-2-5p
Identifier: MIMAT0031095